Organism: Chromobacterium violaceum (strain ATCC 12472 / DSM 30191 / JCM 1249 / CCUG 213 / NBRC 12614 / NCIMB 9131 / NCTC 9757 / MK)

Sub-pathway: (R)-pantoate from 3-methyl-2-oxobutanoate
Step 1 of 2: 3-methyl-2-oxobutanoate hydroxymethyltransferase, gene panB (CV_1635), UniProt Q7NXJ1, EC 2.1.2.11
  (6R)-5,10-methylene-5,6,7,8-tetrahydrofolate + 3-methyl-2-oxobutanoate + H2O = 2-dehydropantoate + (6S)-5,6,7,8-tetrahydrofolate [RHEA:11824]
  Cofactors: Mg(2+)
  Location: Cytoplasm
  Function: Catalyzes the reversible reaction in which hydroxymethyl group from 5,10-methylenetetrahydrofolate is transferred onto alpha-ketoisovalerate to form ketopantoate.
  Evidence for the pathway: by sequence model

Sub-pathway: beta-alanine from L-aspartate
Step 1 of 1: Aspartate 1-decarboxylase, gene panD (CV_1637), UniProt Q7NXI9, EC 4.1.1.11
  L-aspartate + H(+) = beta-alanine + CO2 [RHEA:19497]
  Cofactors: pyruvate
  Location: Cytoplasm
  Evidence for the pathway: by sequence model

Sub-pathway: (R)-pantothenate from (R)-pantoate and beta-alanine
Step 1 of 1: Pantothenate synthetase, gene panC (CV_1636), UniProt Q7NXJ0, EC 6.3.2.1
  (R)-pantoate + beta-alanine + ATP = (R)-pantothenate + AMP + diphosphate + H(+) [RHEA:10912]
  Location: Cytoplasm
  Evidence for the pathway: by sequence model

Pathway: (R)-pantothenate biosynthesis (cofactor biosynthesis) in Chromobacterium violaceum (strain ATCC 12472 / DSM 30191 / JCM 1249 / CCUG 213 / NBRC 12614 / NCIMB 9131 / NCTC 9757 / MK).
